Curated chemical-gene interactions, Comparative Toxicogenomics Database
Organism: organism not stated

The compound binds to protein:
- APP (PMID 15134570)

Compound: thioflavin T (MeSH C009462)
